Category: extracellular region
Organism: Homo sapiens
Source: LOCATE, location

Members (1007):
1. 2, A1BG, A2M, ACAN, ACHE, ACTB, ADAMDEC1, ADAMTS1, ADAMTS10, ADAMTS12, ADAMTS13, ADAMTS14, ADAMTS15, ADAMTS16, ADAMTS17, ADAMTS18, ADAMTS19, ADAMTS2, ADAMTS20, ADAMTS3, ADAMTS4, ADAMTS5, ADAMTS6, ADAMTS7, ADAMTS8, ADAMTS9, ADAMTSL1, ADAMTSL3, ADAMTSL5, ADCYAP1, ADGRB1, ADGRB2, ADGRE3, ADIPOQ, ADM2, AEBP1, AFM, AFP, AGER, AGL, AGR3, AGRN, AGT, AIMP1, ALB, ALDH1A2, ALPI, AMBN, AMELX, AMELY
2. AMH, AMY1A, AMY1B, AMY1C, AMY2A, AMY2B, ANG, ANGPT2, ANGPTL1, ANGPTL2, ANGPTL3, ANGPTL4, ANGPTL6, ANXA13, ANXA2, AOAH, AOC1, APLP1, APOA1, APOA4, APOA5, APOC2, APOC3, APOD, APOE, APOL1, APOL2, APOL3, APOL4, APOM, APP, ARG1, ARSA, ART5, ARTN, ASGR2, ASPN, ATP2A1, ATP5F1A, ATP5F1B, ATP5ME, ATP5PF, AVP, AXL, AZU1, B2M, B4GALNT3, B4GALT1, BCAN, BCHE
3. BDNF, BGLAP, BMP1, BMP2, BMP3, BMP4, BMP5, BMP7, BMP8A, BMP8B, BMPER, BRIX1, BST1, BTC, BTD, C1QA, C1QB, C1QTNF3, C1R, C1S, C2, C4A, C4B, C5, C6, C7, C8B, CA11, CA2, CA3, CA6, CALCA, CALR, CALU, CAMP, CARTPT, CCDC80, CCK, CCL1, CCL11, CCL13, CCL2, CCL20, CCL21, CCL23, CCL24, CCL25, CCL26, CCL27, CCL5
4. CCN1, CCN4, CCN5, CCNB2, CCNDBP1, CD14, CD163, CD34, CD59, CD5L, CD70, CD86, CD8A, CDC42, CDC42EP1, CDH13, CDSN, CEL, CELA2B, CELA3A, CELA3B, CER1, CERT1, CES1, CETP, CFB, CFD, CFH, CFHR5, CFL1, CFP, CGB7, CHAD, CHGA, CHI3L1, CHI3L2, CHIA, CHIT1, CHRNA2, CHRNA5, CHRNA7, CHRNB3, CHRNB4, CILP, CKM, CLC, CLCF1, CLEC11A, CLEC18C, CLPSL1
5. CLU, CLUL1, CMA1, CNTN1, CNTN2, COCH, COL10A1, COL11A1, COL11A2, COL14A1, COL15A1, COL16A1, COL18A1, COL19A1, COL1A2, COL21A1, COL24A1, COL25A1, COL27A1, COL2A1, COL4A2, COL4A3, COL4A4, COL4A5, COL4A6, COL5A1, COL5A3, COL6A1, COL6A2, COL6A3, COL8A1, COL8A2, COL9A1, COL9A2, COL9A3, COLQ, COMP, CORT, CPB1, CPM, CPN1, CPN2, CPVL, CPZ, CRB2, CREG1, CRELD1, CRELD2, CRH, CRHBP
6. CRISP1, CRISPLD1, CRP, CRTAC1, CRTAP, CSE1L, CSF1, CSF2RA, CSF3, CSF3R, CSH1, CSH2, CSHL1, CSN1S1, CSN2, CSN3, CST1, CST11, CST5, CST6, CST7, CSTA, CTF1, CTSA, CTSB, CTSD, CTSG, CTSK, CTSO, CTSS, CXCL1, CXCL10, CXCL11, CXCL12, CXCL13, CXCL16, CXCL2, CXCL3, CXCL5, CXCL6, CXCL8, CXCL9, CYTL1, DBI, DCN, DEFA3, DEFA4, DEFB1, DEFB103B, DEFB104A
7. DEFB105A, DEFB106B, DEFB109B, DEFB118, DEFB123, DEFB125, DEFB126, DEFB127, DEFB4A, DKK1, DKK3, DKK4, DLK1, DMBT1, DMKN, DMP1, DNAH17, DNAH5, DNASE1, DNASE1L2, DNMBP, DPT, DSC1, DSC3, DSG1, DSP, DSPP, DST, DTNA, EBI3, ECM1, ECM2, EDDM3A, EDDM3B, EDIL3, EDN1, EDN3, EFEMP1, EFEMP2, EFNA1, EGFL7, EHD4, ELANE, ELN, EMID1, EMILIN1, EMILIN2, ENAM, ENO3, ENPP2
8. ENTPD1, ENTPD5, EPCAM, EPDR1, EPPIN, ERBB2, EREG, ESM1, EXT2, F10, F11, F5, F7, F9, FAH, FAM20A, FAM20B, FAM20C, FAM3A, FAM3B, FBLN1, FBLN2, FBLN5, FBN1, FBN3, FBRS, FCAR, FCGBP, FCN2, FCRL2, FDCSP, FETUB, FGA, FGB, FGD1, FGF1, FGF10, FGF17, FGF2, FGF20, FGF22, FGF23, FGF3, FGF4, FGF5, FGF6, FGF7, FGF9, FGFBP1, FGFBP2
9. FGFR2, FGFR3, FGFR4, FGG, FGL1, FGL2, FIP1L1, FKTN, FLT1, FMOD, FOLR3, FRAS1, FREM2, FSHB, FST, FSTL3, FUT3, GAL, GAS6, GAST, GBP1, GC, GCG, GDF10, GDF3, GDF6, GDF9, GDNF, GFER, GFRA2, GGH, GGT1, GGT2P, GH1, GH2, GHR, GHRH, GHRL, GKN1, GM2A, GNLY, GNPTG, GNRH1, GNRH2, GOLGA4, GP2, GPC3, GPLD1, GPX5, GREM1
10. GREM2, GRM1, GRN, GSN, GUCA2A, GUSB, GZMA, HABP2, HAPLN1, HAPLN2, HDGF, HGF, HGFAC, HMGB1, HMGCL, HMGCR, HOMER2, HP, HPR, HPX, HS3ST1, HS3ST4, HSPA4, HSPD1, HTN1, HTN3, HTRA1, HYAL1, HYAL2, IAPP, IBSP, ICAM1, ICAM3, IDE, IDH3A, IDUA, IFNA13, IFNA14, IFNA2, IFNA21, IFNA4, IFNA6, IFNAR2, IFNL3, IFT25, IGF2, IGFALS, IGFBP1, IGFBP3, IGFBP4
11. IGFBP5, IGFBP7, IGFBPL1, IGSF1, IHH, IL10, IL11, IL12A, IL12B, IL15, IL16, IL17D, IL18, IL18BP, IL19, IL1A, IL1RN, IL2, IL22RA2, IL25, IL27, IL3, IL32, IL36B, IL4, IL5RA, IL6, IL6R, IL6ST, IL7, IL7R, IL9R, IMPG1, IMPG2, INHA, INHBA, INHBB, INMT, INS, INSL3, INSL4, INSL6, ISG15, ITGA1, ITGBL1, ITIH1, ITIH2, ITIH3, ITIH4, KCNE2
12. KDSR, KERA, KISS1, KITLG, KL, KLK12, KLK13, KLK14, KLK15, KLK2, KLK3, KLK7, KLK8, KLKB1, KNG1, KRT18, KRT32, KRT8, LALBA, LAMA1, LAMA3, LAMB1, LAMB2, LAMB3, LAMC1, LAMC3, LAMP2, LBP, LCN2, LCN9, LEAP2, LEFTY2, LFNG, LGALS1, LGALS2, LGALS3, LGALS9, LHB, LIF, LILRA3, LIPC, LIPF, LIPG, LIPH, LNPEP, LOX, LOXL1, LOXL2, LPA, LPAL2
13. LPL, LPO, LRG1, LTA, LTBP1, LTBP2, LTBP3, LUM, LY86, LY96, LYZ, LYZL4, MAN2B2, MANBA, MAPK7, MASP1, MASP2, MATN1, MATN3, MATN4, MCFD2, MDH2, MDK, MED8, MELTF, MEP1B, MEPE, METRN, MFAP1, MFAP2, MFAP4, MFAP5, MFGE8, MFNG, MGAT5, MGP, MIA, MIF, MMP11, MMP12, MMP13, MMP14, MMP15, MMP16, MMP17, MMP19, MMP2, MMP20, MMP23B, MMP26
14. MMP28, MMP3, MMP7, MMP9, MMRN1, MMRN2, MPIG6B, MPO, MSH5, MSMB, MT3, MTHFR, MUC16, MUC2, MUC4, MUC7, MYDGF, MYH11, MYH7, MYL1, MYO15A, NAXE, NBL1, NBN, NEB, NELL1, NGF, NID1, NID2, NMB, NME1, NMU, NODAL, NPPB, NPTX1, NPTX2, NPY, NRG1, NRP1, NRTN, NTN1, NTN3, NTN4, NXPH1, NXPH4, OAS3, OBP2A, OGN, OIT3, OMD
15. OPTC, ORM2, OSM, OSTN, OTOG, OTOR, OTOS, OVCH1, OXT, PAEP, PAG1, PAM, PAPLN, PAPPA, PARK7, PCCA, PCSK9, PDAP1, PDC, PDGFA, PDGFB, PDGFD, PDGFRA, PDIA6, PDK1, PDZD2, PENK, PF4, PF4V1, PFN1, PHB1, PI15, PI3, PITRM1, PKM, PKN2, PLA2G10, PLA2G12B, PLA2G15, PLA2G1B, PLA2G2E, PLA2G2F, PLA2G3, PLA2G5, PLAC8, PLAT, PLAU, PLB1, PLCB2, PLCB3
16. PLIN2, PLIN3, PLTP, PLXNB1, PNLIP, PNLIPRP1, PNLIPRP2, PNOC, POMC, PON1, PON3, PPBP, PPIB, PPIC, PPP1R17, PPY, PRAP1, PRB1, PRB3, PRB4, PRCC, PRELP, PRG4, PRH2, PROZ, PRR4, PRSS12, PRSS27, PRSS8, PSAP, PSG11, PSG5, PSPN, PTH, PTHLH, PTN, PTPRF, PYGM, PZP, QDPR, QPCT, QSOX1, R3HDML, RBP1, RBP3, RBP4, REG1A, REG3A, REG3G, RELN
17. REN, RETN, RETNLB, RGS7, RIMS3, RIMS4, RLN2, RNASE1, RNASE11, RNASE2, RNASE3, RNASE4, RNASE6, RNASE7, RNASET2, ROCK1, RPS27, RS1, RSPO3, S100A7, S100A8, S100B, S1PR3, SAA1, SAA2, SCARF1, SCG3, SCG5, SCT, SCUBE1, SECTM1, SELE, SEMA3A, SEMA3C, SEMA3E, SEMA6D, SEMA7A, SEMG1, SEMG2, SERPINA1, SERPINA10, SERPINA13P, SERPINA3, SERPINA4, SERPINA5, SERPINA6, SERPINA7, SERPINB12, SERPINB2, SERPINB3
18. SERPINB5, SERPINC1, SERPIND1, SERPINF1, SERPINF2, SERPING1, SETBP1, SFRP1, SFRP2, SFRP4, SFTPB, SHBG, SLC12A2, SLC5A1, SLCO1B1, SLIT2, SMARCA2, SMOC1, SMOC2, SOD1, SOD3, SOSTDC1, SPAG11A, SPAG11B, SPARCL1, SPINK1, SPINK2, SPINK4, SPINK5, SPINT2, SPOCK1, SPOCK2, SPOCK3, SPON2, SPP2, SRGN, SRPX2, SSC4D, SST, ST3GAL3, ST3GAL4, ST6GAL1, ST8SIA2, ST8SIA4, STATH, STC1, STC2, STX7, SULF1, SULF2
19. SVEP1, SYT8, TAC1, TAFA1, TAFA2, TANC1, TBXAS1, TCN1, TCN2, TECTA, TECTB, TES, TFF1, TFF2, TFF3, TFIP11, TFPI2, TG, TGFB1, TGFB2, TGFB3, TGFBI, TGFBR3, TGM1, TGM2, TGM3, TGM4, THBD, THBS1, THBS2, THBS3, THOP1, THPO, THSD1, THTPA, TIMP1, TIMP2, TIMP3, TIMP4, TJP1, TLL2, TMPRSS13, TNFAIP2, TNFAIP6, TNFRSF11B, TNFRSF6B, TNFRSF8, TNFRSF9, TNFSF12, TNFSF13
20. TNFSF13B, TNN, TNNC2, TNNT3, TNR, TNXB, TOR2A, TPM2, TPM3, TPSAB1, TPSG1, TPT1, TRH, TSHB, TSLP, TSPEAR, TTR, TUSC3, TWSG1, TXN, TYMP, UBA52, UCN, UTP11, VASN, VCAM1, VDAC2, VEGFA, VEGFB, VEGFC, VEGFD, VMO1, VPREB1, VSTM2A, VTN, VWA1, VWF, WASL, WFDC1, WFDC2, WFDC8, WNT1, WNT16, WNT2B, WNT5B, WNT7A, WNT7B, WNT9A, XCL1, XDH
21. XYLT1, YARS1, ZG16, ZP2, ZP3, ZP4, ZPBP